GDP-mannose 3,5-epimerase (At5g28840, UniProt Q93VR3)

Organism: Arabidopsis thaliana
Cofactors: NAD
EC: 5.1.3.18 

Reactions catalysed
Guanosine diphosphate mannose <=> GDP-L-gulose
Guanosine diphosphate mannose <=> GDP-L-galactose
GDP-L-gulose <=> GDP-L-galactose

Function
GDP-mannose 3,5-epimerase is an enzyme found in the cytosol that catalyzes the reversible epimerization of GDP-D-mannose into either GDP-L-gulose or GDP-L-galactose. It also can reversibly epimerize GDP-L-gulose into GDP-L-galactose and vice versa. It requires NAD as a cofactor.